Pathway figure: Independent functions cGAS and STING
Paper: The cytosolic DNA-sensing cGAS-STING pathway in cancer. John Kwon, et al. Cancer Discov. ;10(1):26-39. PMC7151642, Figure 2
Automatic matches of the figure's words to Homo sapiens gene names (unchecked): CGAS, TBK1, IRF3, RELA, ATM

Caption: cGAS and STING possess alternative functions that diverge from the uniaxial and canonical cGAS-cGAMP-STING pathway, exerting effects that are independent from each other. Nuclear translocation of cytosolic cGAS has been shown to drive tumorigenesis through the blockade of HR repair in a STING-independent manner. Breakdown of the nuclear membrane in mitosis has been suggested to allow nuclear entry of cytosolic cGAS, which remains catalytically active and binds to centromeric satellites and LINE DNA repeats. On the other hand, STING can also be activated in a cGAS-independent manner. Etoposide-induced DNA damage recruits the DNA-damage response factors PARP-1 and ATM, which in turn activates STING to drive canonical NF-κB and IRF3-mediated interferon signaling. Artwork by Terry Helms, Graphics Department, MSKCC.
